Organism: Homo sapiens

Regulation collected from pathway and interaction resources:
AR (Androgen receptor) regulates transcription of [this gene product] [HTRIdb; PMID 20610535]

Intercellular roles and location: intracellular, receptor, secreted, secreted enzyme, secreted peptidase

Target: CPA5
Identifier: Q8WXQ8
Protein name: Carboxypeptidase A5